Organisms with evidence: Hordeum vulgare, Oryza sativa, Zea mays
Source: PlantCyc 17.0

Reactions in order:
1. starch => a linear malto-oligosaccharide (EC 3.2.1)
   no enzyme is linked to this step in the database
2. a linear malto-oligosaccharide + H2O => β-maltose (EC 3.2.1.2)
   no enzyme is linked to this step in the database
3. maltose + H2O => 2 D-glucopyranose (EC 3.2.1.20)
   enzyme: α-glucosidase [Hordeum vulgare], encoded by AGL97; evidence: PMID 10806244, 16343940, 21098673. Note: AGL97 is a member of glycoside hydrolase family 31 in higher plants that appears to play a primary role in metablizing maltose into glucose in barley endosperm [PMID 16343940, 21098673]. Its activity was characterized in vitro following expression in Komagataella pastoris using an N-terminal His-tagged form of the protein lacking the first 23 amino acids that are predicted to be a cleaved signal peptide. Its specific role in degrading maltose in barley endosperm as opposed to starch directly was confirmed through RNAi experiments.
   enzyme: alpha-glucosidase [Hordeum vulgare], encoded by AGL97; evidence: PMID 10806244, 16343940, 21098673. Note: AGL97 is a member of glycoside hydrolase family 31 in higher plants that appears to play a primary role in metablizing maltose into glucose in barley endosperm [PMID 16343940, 21098673]. Its activity was characterized in vitro following expression in Komagataella pastoris using an N-terminal His-tagged form of the protein lacking the first 23 amino acids that are predicted to be a cleaved signal peptide. Its specific role in degrading maltose in barley endosperm as opposed to starch directly was confirmed through RNAi experiments.

Genes (1): AGL97

Pathway name: starch degradation I

Identifier: PWY-842
Pathway class: Glycan Pathways; Starch Degradation
Expected taxonomic range: Poaceae
References: PMID 10907795, 21433287, 21098673, 1824915, 21085740, 12234486, 2258050, 11361132, 20192737

Summary:
General Background Plants accumulate and mobilize starch in both photosynthetic tissue (leaves) and non-photosynthetic storage tissues (such as tuber and seed endosperm). In leaves, starch is synthesized during the light period and is degraded during the dark period. In storage tissues, starch is degraded during tuber sprouting and seed germinating. Except for seed endosperm where starch degradation occurs in an acellular tissue, starch degradation generally occurs in the plastids (chloroplast of leaves and amyloplast of tubers) where starch accumulates. Isoforms of the starch degradation enzymes are also found and in many cases abundant in extra-plastidic subcellular locations in leaves and tubers. Their physiological functions are not well understood [PMID 20192737]. About This Pathway This pathway represents the starch degradation route present in the endosperm of cereal crops. Many details of the pathway as well as the relative importance of the four types of enzymes that contribute to this process, namely α-amylases, β-amylases, limit dextran debranching enzymes, and α-glucosidases, are still the subject of investigation and debate [PMID 20192737, 21098673].
